Functional roles, each with the reactions it catalyses.

Na+/H+ antiporter NhaA type
  H+ [inside] + Na+ [outside] <=> H+ [outside] + Na+ [inside] (rxn05209)

The SEED subsystem above is Na(+) H(+) antiporter.
Class: Membrane Transport > Uni- Sym- and Antiporters